7,8-dihydroneopterin triphosphate biosynthesis in Rhodopseudomonas palustris (strain HaA2)

Class: Cofactor biosynthesis

Sub-pathway: 7,8-dihydroneopterin triphosphate from GTP
Step 1 of 1: GTP cyclohydrolase 1, gene folE (RPB_2184), UniProt Q2IY20, EC 3.5.4.16
  GTP + H2O = 7,8-dihydroneopterin 3'-triphosphate + formate + H(+) [RHEA:17473]
  Evidence for the pathway: by sequence model
